Pathway figure: Relevant signaling pathways of RGS12 in arthritis
Paper: The role of RGS12 in tissue repair and human diseases. Min Jiang, et al. Genes Dis. 2025 Jul;12(4). PMC12017852, F4
Automatic matches of the figure's words to Homo sapiens gene names (unchecked): LPRS, RGS12, TNF

Caption: The relevant signaling pathways of RGS12 in arthritis. RGS12 promotes the degradation of IκB by enhancing the ubiquitination. Due to the degradation of IκB, NF-κB translocates into the nucleus and further promotes the gene expression of cytokines such as IL-1β, IL-6, and TNF-α during inflammation. RGS12, regulator of G protein signaling 12; IκB, inhibitory kappa B; NF-κB, nuclear factor κB; IL, interleukin; TNF-α, tumor necrosis factor-alpha. This figure was drawn using Figdraw
